Pathway figure: Transcriptional programs controlling endocytosis and genetic reprogramming by endocytosis
Paper: Endocytosis and Signaling: Cell Logistics Shape the Eukaryotic Cell Plan. Sara Sigismund, et al. Physiol Rev. ;92(1):273-366. PMC5614474, Figure 3
Possible Homo sapiens genes, matched automatically to the figure's text: EGFR, TP53, TFEB, DRAM1, CHMP4C, CAV1

Caption: Transcriptional programs controlling endocytosis and genetic reprogramming by endocytosis. A: activation of HIF1α during hypoxia causes the inhibition of the RABAPTIN-5 gene transcription and, consequently, endosomal retention of the EGFR, eventually leading to sustained EGFR signaling from the endosomal station and tumor progression. B: lysosomal stress causes nuclear translocation of the TFEB transcription factor, which induces transcription of a cluster of genes involved in lysosomal biogenesis. C: upon different types of cellular stresses, p53 translocates into the nucleus and activates the transcription of genes which play roles at different stations of the endocytic pathway: DRAM1, a lysosomal membrane protein; TSAP6 and CHMP4C, which are involved in exosome release from MVBs; CAV-1, which stimulates caveolar endocytosis. D: at the MVB, the ESCRT complex is assembled (CHMP4 being one of its components), which is involved in the recognition of ubiquitinated cargoes, and in invagination and scission of intraluminal vesicles (see ). Subunits of the ESCRT-II complex can selectively bind to mRNAs. MVBs are also platforms for the assembly of the RISC complex, which directs the degradation or translational repression of target mRNAs. In particular, two components of the RISC are specifically enriched at this site, AGO and GW182. All these events participate in the regulation of exosome secretion, which in turn is a tool for genetic reprogramming of adjacent cells. E: TP53 mutations found in human cancers exert part of their oncogenic potential through the P63-dependent (transcriptional-dependent) stimulation of RCP-mediated recycling of integrin-EGFR complexes, leading to induced migration and metastasis. The molecular mechanism for this remains unclear.
